TYROBP: innate immunity interactions
Curated in InnateDB. Organism: Homo sapiens.

TYROBP directly interacts with KLRC2 (direct interaction). anti tag coimmunoprecipitation, PMID 15845448
TYROBP forms a complex with KLRC2 and KLRD1 (complex assembly). anti tag coimmunoprecipitation, PMID 15845448
TYROBP physically associates with KIR2DL3 (direct interaction; KIR2DL3 DNA). anti tag coimmunoprecipitation, PMID 15845448